L-serine hydroxymethyltransferase (serine hydroxymethyltransferase, SHM1, UniProt Q9SZJ5)

Organism: Arabidopsis thaliana
EC: 2.1.2.1

Reactions catalysed:
L-Serine + a tetrahydrofolate <=> Water + Glycine + 5,10-methylene-tetrahydrofolate

Function:
Serine hydroxymethyltransferase is an enzyme found in the cytosol, the mitochondria, and the chloroplast that catalyzes a reaction in folate polyglutamylation whereby a tetrahydrofolate becomes a 5,10-methylene-tetrahydrofolate.